Gcm2 (MGI:MGI:1861438)
GO-CAM causal activity model. Organism: Mus musculus.

Annotated activities:
- Gcm2 has DNA binding [sequence alignment: PMID 8962155]
- Gcm2 has DNA-binding transcription factor activity [author statement supported by traceable reference: PMID 10910362]
- Gcm2 acts causally upstream of or within obsolete cellular response to organic substance [direct assay: PMID 20484821]
- Gcm2 acts causally upstream of or within negative regulation of apoptotic process [mutant phenotype: PMID 17382312]
- Gcm2 acts causally upstream of or within cell differentiation (occurs in foregut gland; results in acquisition of features of chief cell of parathyroid gland) [mutant phenotype: PMID 17382312]
Other statements:
- Gcm2 (located in nucleus (part of fibroblast)) [direct assay: PMID 14573516]
- Gcm2 (located in nucleus) [direct assay: PMID 9770492]